Prdm8 (MGI:MGI:1924880)
Organism: Mus musculus
Type: Gene Ontology causal activity model

Annotated activities:
- Prdm8 has chromatin binding [PMID 22284184]
- Prdm8 has histone H3K9 methyltransferase activity [PMID 19646955]
- Prdm8 has histone methyltransferase activity [PMID 19646955]
- Prdm8 acts causally upstream of or within negative regulation of DNA-templated transcription [PMID 22284184]
- Prdm8 acts causally upstream of or within central nervous system projection neuron axonogenesis (occurs in hippocampal commissure) [PMID 22284184]
- Prdm8 acts causally upstream of or within neurogenesis [PMID 19050759]
- Prdm8 acts causally upstream of or within corpus callosum morphogenesis [PMID 22284184]
- Prdm8 acts causally upstream of or within corticospinal tract morphogenesis [PMID 22284184]
- Prdm8 has protein binding; input Bhlhe22 [PMID 22284184]
- Prdm8 has transcription corepressor activity [PMID 22284184]
Other statements:
- Prdm8 (located in nucleus) [PMID 22284184]
- Prdm8 (part of histone methyltransferase complex) [PMID 19646955]